PLEC (plectin)
Signalling relations curated in SPIKE. Organism: Homo sapiens.

- Upstream: ATM regulates (effect not stated) PLEC by phosphorylation [Matsuoka 2007, PMID 17525332]
- Interacts with: TSC22D1 (Y2H) [PMID 17145710]; ITGB4 (IP) [PMID 9531560, 16713569]; SMAD9 (Y2H) [PMID 15231748]; TJP1 [PMID 16944923]; PLEKHA5 (Y2H) [PMID 20936779]; GRB2 (Y2H) [PMID 12577067, 17145710]